Regulated operon: yabMNOPQ-divIC-yabR
Species: Bacillus subtilis 168
Database: DBTBS 4.1

Genes; Synonyms; Direction; Genome position; function, COG ID and conserved groups, where given
yabM; +; 64817..66415; COG2244R
yabN; +; 66405..67874; COG3956R
yabO; +; 67877..68137; COG1188J
yabP; spoVUA; +; 68216..68518; yabP-BAC
yabQ; spoVUB; +; 68515..69150
divIC; +; 69168..69545; COG2919D
yabR; +; 69626..70012; COG1098J; yabR-BAC
Operon evidence: Northern blotting (5.3 kb transcript)
Reference: Asai K, et al. (2001)
Comments: Internal promoters in front of yabN (3.7 kb trancript), yabP (1.9 kb transcript), divIC (1.0 kb transcript), and yabR (0.5 kb transcript)
Binding factor
Regulation; Location; Absolute position; Binding seq.(cis-element); Experimental evidence
SigE; Promoter; -39:+6; 68139..68183; CTTGTTCTAAAAAAACCCCCCACCTCATACAATGCAGTAATAATG
Asai K, et al. (2001): NB DB PE
SpoIIID; Negative; ND; ND; ND
Eichenberger P, et al. (2004): GS AR
SigW; Promoter; -36:+6; 69018..69059; TTTGAAACTTCTTCCTGTGAAAATGCGTCTAACTTTTAGACG
Huang X, et al. (1998): RO Cao M, et al. (2002): AR
SigX; Promoter; -36:+6; 69018..69059; TTTGAAACTTCTTCCTGTGAAAATGCGTCTAACTTTTAGACG
Huang X & Helmann JD (1998): PE RG DB Huang X, et al. (1998): RO Cao M, et al. (2002): AR
Terminator sequence; Absolute position; Position from stop codon; Free energy [kcal/mol]
Downstream of
ATGAAGCATCCGTTCATCCCGACGGATGCTTTTTTATTATCCTC >>>>>>>>> <<<<<<<<<
yabR
